Reaction: H2O + L-Methionine + O2 <-> NH3 + H2O2 + 4-Methylthio-2-oxobutanoate (SABIO-RK)
Pathways: Cysteine and methionine metabolism; Metabolic pathways
KEGG Reaction: R00648
MetaNetX Reaction: MNXR101478
Rhea Reaction: 61239

Agkistrodon rhodostoma: L-amino-acid oxidase (EC 1.4.3.2).
  H2O + L-Methionine + O2 => 4-Methylthio-2-oxobutanoate + NH3 + H2O2; rate law Michaelis-Menten; pH 8.5, 25 °C; kcat/Km(L-Methionine) 6875 M^-1 s^-1, Km(L-Methionine) 0.00024 M, concentration(unknown compound) 0.002 to 0.007 mg/ml, kcat 1.65 s^-1
Bungarus fasciatus: L-amino-acid oxidase (EC 1.4.3.2), A8QL52. Source: Purification, characterization and biological activities of the L-amino acid oxidase from Bungarus fasciatus snake venom (PMID 19393676).
  O2 + L-Methionine + H2O => NH3 + 4-Methylthio-2-oxobutanoate + H2O2; tissue venom; cofactor FAD; rate law Michaelis-Menten; pH 8.5, 25 °C; kcat/Km(L-Methionine) 3.921e+04 M^-1 s^-1, concentration(unknown compound) 0.004 to 0.02 mg/ml, kcat 589.3 s^-1, Km(L-Methionine) 0.01503 M
Daboia russelii: L-amino-acid oxidase (EC 1.4.3.2), G8XQX1. Source: Cloning, characterization and mutagenesis of Russell's viper venom L-amino acid oxidase: Insights into its catalytic mechanism (PMID 21802487).
  L-Methionine + H2O + O2 => H2O2 + NH3 + 4-Methylthio-2-oxobutanoate; tissue venom; cofactor FAD; rate law Michaelis-Menten; pH 7.5, 25 °C; Km(L-Methionine) 0.000373 M, concentration(unknown compound) 0.002 mg/ml, concentration(L-Methionine) 3e-08 to 9.79e-05 M, kcat/Km(L-Methionine) 2.193e+04 M^-1 s^-1
Daboia russelii: L-amino-acid oxidase (EC 1.4.3.2), P0DI90. Source: Two L-amino acid oxidase isoenzymes from Russell's viper (Daboia russelli russelli) venom with different mechanisms of inhibition by substrate analogs (PMID 18384385).
  H2O + L-Methionine + O2 => 4-Methylthio-2-oxobutanoate + H2O2 + NH3; tissue venom; cofactor FAD; rate law Michaelis-Menten; pH 6.8, 25 °C; Km(L-Methionine) 0.0002228 M, concentration(unknown compound) 1.5e-08 to 3e-08 M, kcat/Km(L-Methionine) 7.14e+04 M^-1 s^-1, concentration(L-Methionine) 1.5e-05 to 0.0001 M
Daboia russelii: L-amino-acid oxidase (EC 1.4.3.2), P86535. Source: Two L-amino acid oxidase isoenzymes from Russell's viper (Daboia russelli russelli) venom with different mechanisms of inhibition by substrate analogs (PMID 18384385).
  H2O + O2 + L-Methionine => NH3 + H2O2 + 4-Methylthio-2-oxobutanoate; tissue venom; cofactor FAD; rate law Michaelis-Menten; pH 6.8, 25 °C; concentration(L-Methionine) 1.5e-05 to 0.0001 M, kcat/Km(L-Methionine) 5.68e+04 M^-1 s^-1, Km(L-Methionine) 0.0002973 M, concentration(unknown compound) 1.5e-08 to 3e-08 M
Naja kaouthia: L-amino-acid oxidase (EC 1.4.3.2), P0C2D4. Source: Purification and properties of the L-amino acid oxidase from monocellate cobra (Naja naja kaouthia) venom (PMID 1612186).
  O2 + H2O + L-Methionine => 4-Methylthio-2-oxobutanoate + H2O2 + NH3; tissue venom; rate law Michaelis-Menten; pH 8.5, 25 °C; kcat 24.39 s^-1, kcat/Km(L-Methionine) 3.871e+04 M^-1 s^-1, Km(L-Methionine) 0.00063 M, concentration(unknown compound) 0.0024 mg/ml
Naja oxiana: L-amino-acid oxidase (EC 1.4.3.2), P0DI91. Source: L-Amino acid oxidase from Naja naja oxiana venom (PMID 18294891).
  H2O + L-Methionine + O2 => NH3 + H2O2 + 4-Methylthio-2-oxobutanoate; tissue venom; cofactor FAD; rate law Michaelis-Menten; pH 8.5; concentration(L-Methionine) 2e-05 to 0.002 M, concentration(unknown compound) 0.0016 mg/ml, Km(L-Methionine) 0.000885 ± 4.7e-05 M, kcat/Km(L-Methionine) 7.487e+04 M^-1 s^-1, kcat 66.26 ± 1.59 s^-1
Ophiophagus hannah: L-amino-acid oxidase (EC 1.4.3.2).
  L-Methionine + H2O + O2 => H2O2 + NH3 + 4-Methylthio-2-oxobutanoate; rate law Michaelis-Menten; pH 8.5, 25 °C; concentration(unknown compound) 0.005 mg/ml, kcat 65.6 s^-1, Km(L-Methionine) 0.00063 M, kcat/Km(L-Methionine) 1.049e+05 M^-1 s^-1
Rattus norvegicus: L-amino-acid oxidase (EC 1.4.3.2).
  O2 + H2O + L-Methionine => NH3 + H2O2 + 4-Methylthio-2-oxobutanoate; rate law Michaelis-Menten; pH 9, 37 °C; Km(L-Methionine) 0.018 M
Rattus norvegicus: L-amino-acid oxidase (EC 1.4.3.2), Hao2 (Q07523). Source: Rat kidney L-alpha-hydroxy acid oxidase: isolation of enzyme with one flavine coenzyme per two subunits (PMID 1148170).
  H2O + O2 + L-Methionine => H2O2 + NH3 + 4-Methylthio-2-oxobutanoate; tissue kidney; rate law Michaelis-Menten; pH 8.4, 25 °C; Km(L-Methionine) 0.053 M, Vmax 6.5e-07 mol s^-1 g^-1
Vipera berus berus: L-amino-acid oxidase (EC 1.4.3.2), P0C2D7. Source: Isolation and characterization of an apoptotic and platelet aggregation inhibiting L-amino acid oxidase from Vipera berus berus (common viper) venom (PMID 16574513).
  O2 + L-Methionine + H2O => NH3 + 4-Methylthio-2-oxobutanoate + H2O2; tissue venom; cofactor FAD; rate law Michaelis-Menten; pH 8.5, 25 °C; concentration(unknown compound) 0.0004 mg/ml, kcat/Km(L-Methionine) 2.595e+05 M^-1 s^-1, concentration(L-Methionine) 2e-05 to 0.002 M, Km(L-Methionine) 0.000286 M, kcat 74.2 s^-1